# Hereditary X-Linked Recessive Spastic Paraplegia
Organism: Homo sapiens
Source: DisGeNet, disease

Members (4):
- CYP7B1, PNPLA6, PQBP1, TECPR2